MNXR110232: 3-isopropylbut-3-enoyl-CoA thioesterase

Reaction: 4 H(+) (MNXM1) + 3-Isopropyl-3-butenoic acid (MNXM36570) + CoA (MNXM727276) = 3-Isopropylbut-3-enoyl-CoA (MNXM739425) + H2O (WATER)
Mass and charge balanced.
Compounds:
- H(+) (MNXM1; mnx:PROTON), H, charge 1, SMILES [H+]
- 3-Isopropyl-3-butenoic acid (MNXM36570; keggC:C11950), C7H12O2, charge 0, SMILES C=C(CC(=O)O)C(C)C
- CoA (MNXM727276; chebi:57287), C21H32N7O16P3S, charge -4, SMILES CC(C)(COP(=O)([O-])OP(=O)([O-])OC[C@H]1O[C@@H](N2C=NC3=C2N=CN=C3N)[C@H](O)[C@@H]1OP(=O)([O-])[O-])[C@@H](O)C(=O)NCCC(=O)NCCS
- 3-Isopropylbut-3-enoyl-CoA (MNXM739425; keggC:C11949), C28H46N7O17P3S, charge 0, SMILES C=C(CC(=O)SCCNC(=O)CCNC(=O)[C@H](O)C(C)(C)COP(=O)(O)OP(=O)(O)OC[C@H]1O[C@@H](N2C=NC3=C2N=CN=C3N)[C@H](O)[C@@H]1OP(=O)(O)O)C(C)C
- H2O (WATER; mnx:WATER), H2O, charge 0, SMILES [H]O[H]
EC numbers: 3.1.2.-

The same reaction in each source database:
- KEGG R06415 (3-isopropylbut-3-enoyl-CoA thioesterase): 3-Isopropylbut-3-enoyl-CoA + H2O <=> 3-Isopropyl-3-butenoic acid + CoA
- ModelSEED rxn04278 (3-Isopropylbut-3-enoyl-CoA thioesterase; R06415): H2O + 3-Isopropylbut-3-enoyl-CoA = CoA + H+ + 3-Isopropylbut-3-enoic acid
